Sarma2012 - Interaction topologies of MAPK cascade (M4_K2_USEQ_short_duration_signal) (BioModels MODEL1204280028)

Publication: PMID 22748295

Sarma2012 - Interaction topologies of MAPK cascade (M4_K2_USEQ_short_duration_signal)
The paper presents the various interaction topologies between the kinases and phosphatases of MAPK cascade. They are represented as M1, M2, M3 and M4. The kinases of the cascades are MKKK, MKK and MK, and Phos1, Phos2 and Phos3 are phosphatases of the system. All three kinases in a M1 type network have specific phosphatases Phos1, Phos2 and Phos3 for the dephosphorylation process. In a M2 type system, kinases MKKK and MKK are dephosphorylated by Phos1 and MK is dephosphorylated by Phos2. The architecture of system like M3 is such that MKKK gets dephosphorylated by Phos1, whereas Phos2 dephosphorylates both MKK and MK. Finally, the MAPK cascade exhibiting more complex design of interaction such as M4 is such that MKKK and MKK are dephosphorylated by Phos1 whereas MKK and MK are dephosphorylated by Phos2. In addition, as it is plausible that the kinases can sequester their respective phosphatases by binding to them, this is considered in the design of the systems (PSEQ-sequestrated system; USEQ-Unsequestrated system). The robustness of different interaction designs of the systems is checked, considering both MichaelisMenten type kinetics (K1) and elementary mass action kinetics (K2). In the living systems, the MAPK cascade transmit both short and long duration signals where short duration signals trigger proliferation and long duration signals trigger cell differentiation. These signal variants are considered to interpret the systems behaviour. It is also tested how the robustness and signal response behaviour of K2 models are affected when K2 assumes quasi steady state (QSS). The combinations of the above variants resulted in 40 models (MODEL1204280001-40). All these 40 models are available from BioModels Database .
Models that correspond to type M4 with mass-action kinetics K2, in four condition 1) USEQ [ MODEL1204280020 - M4_K2_USEQ], 2) PSEQ [ MODEL1204280024 - M4_K2_PSEQ], 3) QSS_USEQ [ MODEL1204280036 - M4_K2_QSS_USEQ] and 4) QSS_PSEQ [ MODEL1204280040 - M4_K2_QSS_PSEQ] are available from the curated branch. The remaining 36 models can be accessed from the non-curated branch.
This model [ MODEL1204280028 - M4_K2_USEQ_short_duration_signal] correspond to type M4 with mass action kinetics K2, in short_duration_signal and USEQ (Unsequestrated ) condition. This model can accessed from the non-curated branch of BioModels Database .
This model is described in the article:
Different designs of kinase-phosphatase interactions and phosphatase sequestration shapes the robustness and signal flow in the MAPK cascade.
Sarma U, Ghosh I.
BMC Syst Biol. 2012 Jul 2;6(1):82.
Abstract:
ABSTRACT:
BACKGROUND: The three layer mitogen activated protein kinase (MAPK) signaling cascade exhibits different designs of interactions between its kinases and phosphatases. While the sequential interactions between the three kinases of the cascade are tightly preserved, the phosphatases of the cascade, such as MKP3 and PP2A, exhibit relatively diverse interactions with their substrate kinases. Additionally, the kinases of the MAPK cascade can also sequester their phosphatases. Thus, each topologically distinct interaction design of kinases and phosphatases could exhibit unique signal processing characteristics, and the presence of phosphatase sequestration may lead to further fine tuning of the propagated signal. RESULTS:
We have built four models of the MAPK cascade, each model with identical kinase-kinase interactions but unique kinases-phosphatases interactions. Our simulations unravelled that MAPK cascade's robustness to external perturbations is a function of nature of interaction between its kinases and phosphatases. The cascade's output robustness was enhanced when phosphatases were sequestrated by their target kinases. We uncovered a novel implicit/hidden negative feedback loop from the phosphatase MKP3 to its upstream kinase Raf-1, in a cascade resembling the B cell MAPK cascade. Notably, strength of the feedback loop was reciprocal to the strength of phosphatases' sequestration and stronger sequestration abolished the feedback loop completely. An experimental method to verify the presence of the feedback loop is also proposed. We further showed, when the models were activated by transient signal, memory (total time taken by the cascade output to reach its unstimulated level after removal of signal) of a cascade was determined by the specific designs of interaction among its kinases and phosphatases. CONCLUSIONS:
Differences in interaction designs among the kinases and phosphatases can differentially shape the robustness and signal response behaviour of the MAPK cascade and phosphatase sequestration dramatically enhances the robustness to perturbations in each of the cascade. An implicit negative feedback loop was uncovered from our analysis and we found that strength of the negative feedback loop is reciprocally related to the strength of phosphatase sequestration. Duration of output phosphorylation in response to a transient signal was also found to be determined by the individual cascade's kinase-phosphatase interaction design.

Compartments: compartment (size 1)

Species
- MK: symbol species_1; initial 1200
- MKK-PP: symbol species_2; initial 0
- MK_MKK-PP: symbol species_3; initial 0
- MK-P: symbol species_4; initial 0
- MK-P_MKK-PP: symbol species_5; initial 0
- MK-PP: symbol species_6; initial 0
- MKK: symbol species_7; initial 1200
- MKKK-P: symbol species_8; initial 0
- MKK_MKKK-P: symbol species_9; initial 0
- MKK-P: symbol species_10; initial 0
- MKK-P_MKKK-P: symbol species_11; initial 0
- MKK-PP_P2: symbol species_12; initial 0
- P2: symbol species_13; initial 200
- MKK-P_P2: symbol species_14; initial 0
- MKK_P2: symbol species_15; initial 0
- MKKK: symbol species_16; initial 300
- MKKK_Sig: symbol species_17; initial 0
- Sig: symbol species_18; initial 10
- MKKK-P_P1: symbol species_19; initial 0
- P1: symbol species_20; initial 100
- MK-PP_P2: symbol species_21; initial 0
- MK-P_P2: symbol species_22; initial 0
- MK_P2: symbol species_23; initial 0
- MKK-PP_P1: symbol species_24; initial 0
- MKK-P_P1: symbol species_25; initial 0
- MKK_P1: symbol species_26; initial 0
- MKKK_P1: symbol species_27; initial 0

Reactions
1. 15: MK + MKK-PP <=> MK_MKK-PP
   modifiers: MK, MKK-PP, MK_MKK-PP
   rate = compartment_1 * (k1 * species_1 * species_2 - k2 * species_3)
   with k1 = 0.02, k2 = 1
2. 16: MK_MKK-PP => MK-P + MKK-PP
   modifier: MK_MKK-PP
   rate = compartment_1 * k1 * species_3
   with k1 = 0.01
3. 17: MK-P + MKK-PP <=> MK-P_MKK-PP
   modifiers: MK-P, MKK-PP, MK-P_MKK-PP
   rate = compartment_1 * (k1 * species_4 * species_2 - k2 * species_5)
   with k1 = 0.032, k2 = 1
4. 18: MK-P_MKK-PP => MK-PP + MKK-PP
   modifier: MK-P_MKK-PP
   rate = compartment_1 * k1 * species_5
   with k1 = 15
5. 19: MK-PP + P2 <=> MK-PP_P2
   modifiers: MK-PP, P2, MK-PP_P2
   rate = compartment_1 * (k1 * species_6 * species_13 - k2 * species_21)
   with k1 = 0.045, k2 = 1
6. 20: MK-PP_P2 => MK-P + P2
   modifier: MK-PP_P2
   rate = compartment_1 * k1 * species_21
   with k1 = 0.092
7. 21: MK-P + P2 <=> MK-P_P2
   modifiers: MK-P, P2, MK-P_P2
   rate = compartment_1 * (k1 * species_4 * species_13 - k2 * species_22)
   with k1 = 0.01, k2 = 1
8. 22: MK-P_P2 => MK + P2
   modifier: MK-P_P2
   rate = compartment_1 * k1 * species_22
   with k1 = 0.086
9. 23: MK_P2 <=> MK + P2
   modifiers: MK_P2, MK, P2
   rate = compartment_1 * (k1 * species_23 - k2 * species_1 * species_13)
   with k1 = 0, k2 = 0
10. 6: MKK + MKKK-P <=> MKK_MKKK-P
   modifiers: MKK, MKKK-P, MKK_MKKK-P
   rate = compartment_1 * (k1 * species_7 * species_8 - k2 * species_9)
   with k1 = 0.02, k2 = 1
11. 7: MKK_MKKK-P => MKK-P + MKKK-P
   modifier: MKK_MKKK-P
   rate = compartment_1 * k1 * species_9
   with k1 = 0.01
12. 8: MKK-P + MKKK-P <=> MKK-P_MKKK-P
   modifiers: MKK-P, MKKK-P, MKK-P_MKKK-P
   rate = compartment_1 * (k1 * species_10 * species_8 - k2 * species_11)
   with k1 = 0.032, k2 = 1
13. 9: MKK-P_MKKK-P => MKK-PP + MKKK-P
   modifier: MKK-P_MKKK-P
   rate = compartment_1 * k1 * species_11
   with k1 = 15
14. 10_P2: MKK-PP + P2 <=> MKK-PP_P2
   modifiers: MKK-PP, P2, MKK-PP_P2
   rate = compartment_1 * (k1 * species_2 * species_13 - k2 * species_12)
   with k1 = 0.045, k2 = 1
15. 11_P2: MKK-PP_P2 => MKK-P + P2
   modifier: MKK-PP_P2
   rate = compartment_1 * k1 * species_12
   with k1 = 0.092
16. 12_P2: MKK-P + P2 <=> MKK-P_P2
   modifiers: MKK-P, P2, MKK-P_P2
   rate = compartment_1 * (k1 * species_10 * species_13 - k2 * species_14)
   with k1 = 0.01, k2 = 1
17. 13_P2: MKK-P_P2 => MKK + P2
   modifier: MKK-P_P2
   rate = compartment_1 * k1 * species_14
   with k1 = 0.086
18. 14_P2: MKK_P2 <=> MKK + P2
   modifiers: MKK_P2, MKK, P2
   rate = compartment_1 * (k1 * species_15 - k2 * species_7 * species_13)
   with k1 = 0, k2 = 0
19. 1: MKKK + Sig <=> MKKK_Sig
   modifiers: MKKK, Sig, MKKK_Sig
   rate = compartment_1 * (k1 * species_16 * species_18 - k2 * species_17)
   with k1 = 0.02, k2 = 1
20. 2: MKKK_Sig => MKKK-P + Sig
   modifier: MKKK_Sig
   rate = compartment_1 * k1 * species_17
   with k1 = 1
21. 3: MKKK-P + P1 <=> MKKK-P_P1
   modifiers: MKKK-P, P1, MKKK-P_P1
   rate = compartment_1 * (k1 * species_8 * species_20 - k2 * species_19)
   with k1 = 0.02, k2 = 1
22. 4: MKKK-P_P1 => MKKK + P1
   modifier: MKKK-P_P1
   rate = compartment_1 * k1 * species_19
   with k1 = 0.086
23. 10_P1: MKK-PP + P1 <=> MKK-PP_P1
   modifiers: MKK-PP, P1, MKK-PP_P1
   rate = compartment_1 * (k1 * species_2 * species_20 - k2 * species_24)
   with k1 = 0.045, k2 = 1
24. 11_P1: MKK-PP_P1 => MKK-P + P1
   modifier: MKK-PP_P1
   rate = compartment_1 * k1 * species_24
   with k1 = 0.092
25. 12_P1: MKK-P + P1 <=> MKK-P_P1
   modifiers: MKK-P, P1, MKK-P_P1
   rate = compartment_1 * (k1 * species_10 * species_20 - k2 * species_25)
   with k1 = 0.01, k2 = 1
26. 13_P1: MKK-P_P1 => MKK + P1
   modifier: MKK-P_P1
   rate = compartment_1 * k1 * species_25
   with k1 = 0.086
27. 14_P1: MKK_P1 <=> MKK + P1
   modifiers: MKK_P1, MKK, P1
   rate = compartment_1 * (k1 * species_26 - k2 * species_7 * species_20)
   with k1 = 0, k2 = 0
28. 5: MKKK_P1 <=> MKKK + P1
   modifiers: MKKK_P1, MKKK, P1
   rate = compartment_1 * (k1 * species_27 - k2 * species_16 * species_20)
   with k1 = 0, k2 = 0

Parameters
parameter_1 (quantity_1) = 0

Events
- 1: when time >= 600, set species_18 = 0, species_17 = 0